Curated chemical-gene interactions, Comparative Toxicogenomics Database
Organism: Mus musculus

Interactions in context:
- OGG1 protein inhibits the reaction [the compound inhibits the reaction [Bleomycin results in increased expression of CCN2 protein]] (PMID 35654123)
- the compound inhibits the reaction [Bleomycin results in increased expression of CCN2 protein] (PMID 35654123)
- OGG1 protein inhibits the reaction [the compound inhibits the reaction [Bleomycin results in decreased expression of CDH1 protein]] (PMID 35654123)
- the compound inhibits the reaction [Bleomycin results in decreased expression of CDH1 protein] (PMID 35654123)
- OGG1 protein inhibits the reaction [the compound inhibits the reaction [Bleomycin results in increased expression of CDH2 protein]] (PMID 35654123)
- the compound inhibits the reaction [Bleomycin results in increased expression of CDH2 protein] (PMID 35654123)
- OGG1 protein inhibits the reaction [the compound inhibits the reaction [Bleomycin results in increased expression of FN1 protein]] (PMID 35654123)
- the compound inhibits the reaction [Bleomycin results in increased expression of FN1 protein] (PMID 35654123)
- the compound inhibits the reaction [Bleomycin results in increased expression of OGG1 protein] (PMID 35654123)

Effects on cell and tissue processes:
- [OGG1 protein results in increased collagen fibril organization] which results in decreased susceptibility to the compound, in Lung (PMID 35654123)
- the compound inhibits the reaction [Bleomycin results in increased epithelial to mesenchymal transition], in Pulmonary Alveoli (PMID 35654123)

Compound: TH5487 (MeSH C000712208)
